L-isoleucine biosynthesis in Dehalococcoides mccartyi (strain CBDB1)

Class: Amino-acid biosynthesis

Sub-pathway: L-isoleucine from 2-oxobutanoate
Step 2 of 4: Ketol-acid reductoisomerase (NADP(+)), gene ilvC (cbdbA811), UniProt Q3ZXI2, EC 1.1.1.86
  (2R)-2,3-dihydroxy-3-methylbutanoate + NADP(+) = (2S)-2-acetolactate + NADPH + H(+) [RHEA:22068]
  (2R,3R)-2,3-dihydroxy-3-methylpentanoate + NADP(+) = (S)-2-ethyl-2-hydroxy-3-oxobutanoate + NADPH + H(+) [RHEA:13493]
  Cofactors: Mg(2+)
  Evidence for the pathway: by sequence model
Step 3 of 4: Dihydroxy-acid dehydratase, gene ilvD (cbdbA815), UniProt Q3ZXH9, EC 4.2.1.9
  (2R)-2,3-dihydroxy-3-methylbutanoate => 3-methyl-2-oxobutanoate + H2O [RHEA:24809]
  (2R,3R)-2,3-dihydroxy-3-methylpentanoate => (S)-3-methyl-2-oxopentanoate + H2O [RHEA:27694]
  Cofactors: [2Fe-2S] cluster, Mg(2+)
  Evidence for the pathway: by sequence model
